Reaction: (S)-linalool + NADP(+) = (S)-(-)-citronellal + NADPH
Not balanced or not checked.
Compounds:
- (S)-linalool (MNXM1106990; chebi:98), C10H18O, charge 0, SMILES C=C[C@@](C)(O)CCC=C(C)C
- NADP(+) (MNXM5; chebi:58349), C21H25N7O17P3, charge -3, SMILES NC(=O)C1=CC=C[N+]([C@@H]2O[C@H](COP(=O)([O-])OP(=O)([O-])OC[C@H]3O[C@@H](N4C=NC5=C4N=CN=C5N)[C@H](OP(=O)([O-])[O-])[C@@H]3O)[C@@H](O)[C@H]2O)=C1
- (S)-(-)-citronellal (MNXM6560; chebi:368), C10H18O, charge 0, SMILES CC(C)=CCC[C@H](C)CC=O
- NADPH (MNXM738702; chebi:57783), C21H26N7O17P3, charge -4, SMILES NC(=O)C1=CN([C@@H]2O[C@H](COP(=O)([O-])OP(=O)([O-])OC[C@H]3O[C@@H](N4C=NC5=C4N=CN=C5N)[C@H](OP(=O)([O-])[O-])[C@@H]3O)[C@@H](O)[C@H]2O)C=CC1

The same reaction in each source database:
- ModelSEED: NADP + H+ + (+)-Linalool = NADPH + (S)-(-)-Citronellal

Names: alcohol dehydrogenase [NAD(P)+]; ALCOHOL-DEHYDROGENASE-NADP+-RXN.c.metaexp.CPD-7986_CPD-8997_NADP_NADPH; alcohol dehydrogenase [NAD(P)]; alcohol:NAD(P)+ oxidoreductase; aldehyde reductase (NADPH/NADH); retinal reductase; alcohol dehydrogenase [NAD(P)(+)]
EC numbers: 1.1.1.71 (alcohol dehydrogenase [NAD(P)(+)])
Source identifiers: ModelSEED rxn36190
MetaNetX MNXR181516
